Network: N-Glycan precursor biosynthesis, ALG7 to ALG11
KEGG network element N00653, Homo sapiens
Type: Reference

Definition:
P-Dol -- ALG7 >> (ALG13+ALG14) >> ALG1 >> ALG2 >> ALG11 -> G00006

Steps:
1. P-Dol (Dolichyl phosphate) is converted or moved to G00006 ((GlcNAc)2 (Man)5 (PP-Dol)1) by ALG7 (DPAGT1), then (ALG13+ALG14), then ALG1, then ALG2, then ALG11.

Metabolites:
Dolichyl phosphate (C00110)
G00006

Genes:
DPAGT1; dolichyl-phosphate N-acetylglucosaminephosphotransferase 1 (GeneID 1798)
ALG13; ALG13, UDP-N-acetylglucosaminyltransferase subunit (GeneID 79868)
ALG14; ALG14, UDP-N-acetylglucosaminyltransferase subunit (GeneID 199857)
ALG1; ALG1, chitobiosyldiphosphodolichol beta-mannosyltransferase (GeneID 56052)
ALG2; ALG2, alpha-1,3/1,6-mannosyltransferase (GeneID 85365)
ALG11; ALG11, alpha-1,2-mannosyltransferase (GeneID 440138)

Network maps:
N-Glycan biosynthesis (nt06015)

Pathways:
N-Glycan biosynthesis (hsa00510)
